Caption: DA mediated the destruction of the synaptogenesis signaling pathway. a DA initiates its effects by binding to a dopamine receptor. Once activated, the DR recruits DARPP32, which inhibits the activation of GABAARβ, then destroys the TrkB signaling, and subsequently dephosphorylates AKT. Inactivated AKT leads to the downregulation of presynaptic markers (synaptotagmin and synapsin I) and postsynaptic markers (PSD95 and spinophilin), which induces synaptic loss. b Conversely, BAI is recruited to bind to GABAARβ1, which activates TrkB signaling and subsequently phosphorylates AKT. Activated AKT leads to the upregulation of presynaptic markers (synaptotagmin and synapsin I) and postsynaptic markers (PSD95 and spinophilin), which potentiates synaptic loss
Paper: Baicalin reverses the impairment of synaptogenesis induced by dopamine burden via the stimulation of GABAAR–TrkB interaction in minimal hepatic encephalopathy. Saidan Ding, et al. Psychopharmacology (Berl). 2018;235(4):1163-1178. PMC5869945, F11
Pathway figure: Dopamine mediated destruction of the synaptogenesis signaling pathway
